Glycan: GD1a
KEGG glycan G00111
Also called: (Gal)2 (GalNAc)1 (Glc)1 (Neu5Ac)2 (Cer)1

## Properties
  Mass: 1272.1 (Cer)
  Composition: (Gal)2 (GalNAc)1 (Glc)1 (Neu5Ac)2 (Cer)1

## Pathways
  Glycosphingolipid biosynthesis - ganglio series (map00604)
  Metabolic pathways (map01100)

## Classification
  Lipids > SP  Sphingolipids > SP06 Acidic glycosphingolipids > SP0601 Gangliosides
  Cancer-associated carbohydrates [br08441.html] > Glycosphingolipid

## Comment
  Same as: C04927

## Cross-references
  CCSD
  178 3584 3658 5180 5643 5666 6852 6932 7550 8146 8274 9321 9829 9906 10492 11369 11724 12422 12471 12637 13938 14380 14416 14436 14450 14488 14565 14851 14911 15367 15368 15840 15894 16079 16505 17024 17692 17697 17988 18525 18554 18626 18650 18656 18894 18906 18936 18949 19085 19362 20307 20348 20990 21234 21367 21713 21802 22051 22208 22219 22723 23678 23842 23862 23885 23944 24235 24345 24568 24776 24822 24827 24877 24964 24984 24989 25137 25262 25284 25357 25411 25449 25531 25539 25589 25759 25813 25911 25926 25936 25949 25987 26007 26017 26028 26055 26277 26590 26620 26668 26742 26926 27245 27246 27258 27329 27389 27464 27477 27561 27643 27674 27835 27853 28329 28501 28525 28945 29006 29150 29480 29570 29607 29950 29964 29989 30294 30315 30647 30925 31661 31698 31772 32038 32069 32405 32560 32587 32685 32698 32709 32726 32748 32769 32787 32897 32905 33190 33236 33247 33324 33340 33520 33573 33631 33648 33681 33810 33825 33945 34098 34661 34666 34699 34749 34815 34862 34925 35162 35258 35311 35322 35328 35335 35347 35352 35359 35369 35382 35389 35396 35413 35422 35453 35469 35478 35484 35489 35496 35505 35524 35531 35538 35560 35569 35577 35582 35589 35601 35625 35661 35683 35704 35790 35935 36124 36130 36171 36391 36452 36476 36492 36577 36639 36660 36806 36839 36868 36873 36891 36899 36969 37004 37030 37041 37059 37079 37084 37096 37224 37252 37279 37317 37343 37595 37619 37645 37670 38329 38381 38409 38540 38590 38626 39206 39365 39391 39425 39529 39787 40329 40444 40736 40750 40811 41104 41528 41875 41887 41912 42048 42063 42149 42569 42666 42697 42736 42984 43354 43393 43428 43433 43492 43575 43610 43621 44045 44072 44179 44184 44193 44198 44204 44273 44627 44708 44712 44813 44830 44858 44886 44966 45137 45146 45160 45249 45313 45352 45475 45482 45657 45724 45775 46037 46192 46203 46252 46268 46530 46534 46696 46767 46833 46924 46989 47012 47396 47403 47430 47573 47668 47697 47929 47962 47968 48176 48410 48419 48428 48540 48573 48617 48898 48929 48938 49458 49477 49481 49492 49534 50126 50161 50185 50214 50265 50702 50797
  GlyTouCan: G46677TE
  LIPIDMAPS: LMSP0601AS00
  JCGGDB: JCGG-STR024659
  GlycoEpitope: EP0056 EP0304 EP0325

## References
  Ii T et al. Structural elucidation of underivatized gangliosides by electrospray-ionization tandem mass spectrometry (ESIMS/MS). Carbohydr Res 273:27-40 (1995) PMID:7553668
  Ideo H et al. Galectin-4 binds to sulfated glycosphingolipids and carcinoembryonic antigen in patches on the cell surface of human colon adenocarcinoma cells. J Biol Chem 280:4730-7 (2005) PMID:15546874
